DDB1: innate immunity interactions
Curated in InnateDB. Organism: Homo sapiens.

- DDB11 physically associates with STAT1 (physical association). pull down, epithelial cell, embryonic kidney cell line, PMID 21988832
- GRK5 physically associates with DDB1 (physical association). anti bait coimmunoprecipitation, epithelial cell, embryonic kidney cell line, PMID 22952844
- GRK5 physically associates with DDB1 (physical association). pull down, epithelial cell, breast adenocarcinoma cell line, PMID 22952844
- GRK5 physically associates with DDB1-DDB2-CUL4 complex (physical association). anti tag coimmunoprecipitation, epithelial cell, breast adenocarcinoma cell line, PMID 22952844
- GRK5 physically associates with DDB1-DDB2-CUL4-RBX1 complex (physical association). anti tag coimmunoprecipitation, epithelial cell, embryonic kidney cell line, PMID 22952844
- NEDD8 physically associates with DDB1 (physical association). anti tag coimmunoprecipitation, epithelial cell, embryonic kidney cell line, PMID 21145461